Curated chemical-gene interactions, Comparative Toxicogenomics Database
Organism: Danio rerio

Interactions in context:
- the compound inhibits the reaction [1-Methyl-4-phenyl-1,2,3,6-tetrahydropyridine results in decreased expression of AMBRA1A mRNA] (PMID 36661244)
- the compound inhibits the reaction [1-Methyl-4-phenyl-1,2,3,6-tetrahydropyridine results in decreased expression of AMBRA1B mRNA] (PMID 36661244)
- the compound inhibits the reaction [1-Methyl-4-phenyl-1,2,3,6-tetrahydropyridine results in increased expression of BAXA mRNA] (PMID 36661244)
- the compound inhibits the reaction [1-Methyl-4-phenyl-1,2,3,6-tetrahydropyridine results in decreased expression of BDNF mRNA] (PMID 36661244)
- the compound inhibits the reaction [1-Methyl-4-phenyl-1,2,3,6-tetrahydropyridine results in increased expression of BECN1 mRNA] (PMID 36661244)
- the compound inhibits the reaction [1-Methyl-4-phenyl-1,2,3,6-tetrahydropyridine results in decreased expression of BNIP3 mRNA] (PMID 36661244)
- the compound inhibits the reaction [ponatinib results in increased expression of CASP2 mRNA] (PMID 37086871)
- the compound inhibits the reaction [1-Methyl-4-phenyl-1,2,3,6-tetrahydropyridine results in increased expression of CASP3 mRNA] (PMID 36661244)
- the compound inhibits the reaction [ponatinib results in increased expression of CASP3A mRNA] (PMID 37086871)
- the compound inhibits the reaction [1-Methyl-4-phenyl-1,2,3,6-tetrahydropyridine results in increased expression of CASP7 mRNA] (PMID 36661244)
- the compound inhibits the reaction [ponatinib results in increased expression of CASP7 mRNA] (PMID 37086871)
- the compound inhibits the reaction [ponatinib results in increased expression of CASP8 mRNA] (PMID 37086871)
- the compound inhibits the reaction [1-Methyl-4-phenyl-1,2,3,6-tetrahydropyridine results in increased expression of CASP9 mRNA] (PMID 36661244)
- the compound inhibits the reaction [ponatinib results in increased expression of CASPA mRNA] (PMID 37086871)
- the compound inhibits the reaction [1-Methyl-4-phenyl-1,2,3,6-tetrahydropyridine results in increased expression of CYC1 mRNA] (PMID 36661244)
- the compound inhibits the reaction [ponatinib results in increased expression of F2 mRNA] (PMID 37086871)
- the compound inhibits the reaction [ponatinib results in increased expression of FGA mRNA] (PMID 37086871)
- the compound inhibits the reaction [ponatinib results in increased expression of FGB mRNA] (PMID 37086871)
- the compound inhibits the reaction [ponatinib results in increased expression of FGG mRNA] (PMID 37086871)
- the compound inhibits the reaction [1-Methyl-4-phenyl-1,2,3,6-tetrahydropyridine results in decreased expression of GDNFA mRNA] (PMID 36661244)
- the compound inhibits the reaction [1-Methyl-4-phenyl-1,2,3,6-tetrahydropyridine results in increased expression of GJA1 mRNA] (PMID 36661244)
- the compound affects the reaction [ponatinib results in increased expression of IL10 mRNA] (PMID 37086871)
- the compound inhibits the reaction [ponatinib results in increased expression of IL1B mRNA] (PMID 37086871)
- the compound inhibits the reaction [1-Methyl-4-phenyl-1,2,3,6-tetrahydropyridine results in increased expression of MAP1LC3A mRNA] (PMID 36661244)
- the compound inhibits the reaction [ponatinib results in increased expression of MAPK14A mRNA] (PMID 37086871)
- the compound inhibits the reaction [1-Methyl-4-phenyl-1,2,3,6-tetrahydropyridine results in decreased expression of MBPA mRNA] (PMID 36661244)
- the compound inhibits the reaction [1-Methyl-4-phenyl-1,2,3,6-tetrahydropyridine results in increased expression of MTOR mRNA] (PMID 36661244)
- the compound inhibits the reaction [ponatinib results in increased expression of NFKB1 mRNA] (PMID 37086871)
- the compound inhibits the reaction [ponatinib results in increased expression of PRKCAA mRNA] (PMID 37086871)
- the compound inhibits the reaction [ponatinib results in increased expression of PRKCBB mRNA] (PMID 37086871)
- the compound inhibits the reaction [1-Methyl-4-phenyl-1,2,3,6-tetrahydropyridine results in decreased expression of PRKN mRNA] (PMID 36661244)
- the compound inhibits the reaction [1-Methyl-4-phenyl-1,2,3,6-tetrahydropyridine results in increased expression of SNCAIP mRNA] (PMID 36661244)
- the compound inhibits the reaction [1-Methyl-4-phenyl-1,2,3,6-tetrahydropyridine results in decreased expression of SQSTM1 mRNA] (PMID 36661244)
- the compound inhibits the reaction [1-Methyl-4-phenyl-1,2,3,6-tetrahydropyridine results in increased expression of ULK1B mRNA] (PMID 36661244)
- the compound inhibits the reaction [ponatinib results in increased expression of VWF mRNA] (PMID 37086871)

Effects on cell and tissue processes:
- the compound inhibits the reaction [vatalanib results in decreased angiogenesis], in Embryo, Nonmammalian, Blood Vessels (PMID 37086871)
- the compound inhibits the reaction [1-Methyl-4-phenyl-1,2,3,6-tetrahydropyridine results in increased apoptotic process], in Brain (PMID 36661244)
- the compound inhibits the reaction [ponatinib results in increased apoptotic process], in Embryo, Nonmammalian, Brain (PMID 37086871)
- the compound inhibits the reaction [vatalanib results in decreased blood vessel development], in Embryo, Nonmammalian, Blood Vessels (PMID 37086871)
- the compound inhibits the reaction [1-Methyl-4-phenyl-1,2,3,6-tetrahydropyridine results in decreased larval locomotory behavior] (PMID 36661244)
- the compound inhibits the reaction [ponatinib results in increased macrophage migration], in Embryo, Nonmammalian, Brain (PMID 37086871)
- the compound inhibits the reaction [1-Methyl-4-phenyl-1,2,3,6-tetrahydropyridine results in decreased neuron projection development], in Dopaminergic Neurons (PMID 36661244)

Compound: Qilong (MeSH C000728228)
